CCNT2: pathway-derived functional interactions
Reactome functional interaction network. Organism: Homo sapiens.

- CCNT2 acts on [catalysis, same complex, shared input] AFF4, CTDP1, EAF1, EAF2, ELL, ELL2, ELL3, GTF2F1, GTF2F2, ICE1, ICE2, INTS1, INTS10, INTS11, INTS12, INTS13, INTS14, INTS2, INTS3, INTS4, INTS5, INTS6, INTS7, INTS8, INTS9, MLLT1, MLLT3, NABP1, NABP2, NCBP1, NCBP2, NELFA, NELFB, NELFCD, NELFE, POLR2A, POLR2B, POLR2C, POLR2D, POLR2E, POLR2F, POLR2G, POLR2H, POLR2I, POLR2J, POLR2K, POLR2L, ZC3H8.
- CCNT2 acts on [catalysis] SMAD2, SMAD3, SMAD4.
- CCNT2 acts on [expression control] BHLHE40, BRCA1, DYNC1H1, EDN1, EGR1, ETV4, FOXA2, HIRA, HLF, IER5, JUND, KDM7A, KLF10, KLHL21, KLHL22, LYL1, MAPK1, NAMPT, NEK3, NEK6, NFE2, NFE2L2, NR1D2, PMF1, RBPJ, SDE2, SEPTIN5, SERPINF2, SLC40A1, SQSTM1, TCF12, VEGFA, WASL, ZIM2.
- CCNT2 acts on and is acted on by [activation, catalysis, same complex, shared input] SUPT4H1, SUPT5H.
- CCNT2 is acted on by [activation] PCF11, SSU72.
- CCNT2 is acted on by [expression control] NRF1.
- CCNT2 is functionally linked, without direction, to [same complex, shared input] CCNH, CCNK, CDC73, CDK12, CDK7, CDK9, CTR9, ELOA, ELOA2, ELOB, ELOC, ERCC2, ERCC3, GTF2A1, GTF2A2, GTF2B, GTF2E1, GTF2E2, GTF2H1, GTF2H2, GTF2H3, GTF2H4, GTF2H5, IWS1, LEO1, MNAT1, PAF1, PHAX, POU2F1, POU2F2, RPAP2, RPRD1A, RPRD1B, RPRD2, RTF1, SKIC8, SNAPC1, SNAPC2, SNAPC3, SNAPC4, SNAPC5, SP1, SRRT, SSRP1, SUPT16H, SUPT6H, TAF11, TAF13, TAF5, TAF6, TAF8, TAF9, TBP, TCEA1, ZNF143.